Reaction: reduced [NADPH--hemoprotein reductase] + albendazole + O2 = oxidized [NADPH--hemoprotein reductase] + albendazole S-oxide + H2O
Not balanced or not checked.
Compounds:
- reduced [NADPH--hemoprotein reductase] (MNXM1090405; rheaG:11964)
- albendazole (MNXM3531; chebi:16664), C12H15N3O2S, charge 0, SMILES CCCSC1=CC=C2NC(NC(=O)OC)=NC2=C1
- O2 (MNXM735438; chebi:15379), O2, charge 0, SMILES O=O
- oxidized [NADPH--hemoprotein reductase] (MNXM1090406; rheaG:11965)
- albendazole S-oxide (MNXM1103355; chebi:16959), C12H15N3O3S, charge 0, SMILES CCCS(=O)C1=CC=C2NC(NC(=O)OC)=NC2=C1
- H2O (WATER; mnx:WATER), H2O, charge 0, SMILES [H]O[H]

The same reaction in each source database:
- Rhea: albendazole + reduced [NADPH--hemoprotein reductase] + O2 = albendazole S-oxide + oxidized [NADPH--hemoprotein reductase] + H2O + H(+)

Names: albendazole monooxygenase (sufoxide-forming)
EC numbers: 1.14.14.73 (albendazole monooxygenase (sufoxide-forming))
Source identifiers: Rhea 55924
MetaNetX MNXR170601
